CTNND2 (catenin (cadherin-associated protein), delta 2 (neural plakophilin-related arm-repeat protein))
Signalling relations curated in SPIKE. Organism: Homo sapiens.

Upstream: ATM regulates (effect not stated) CTNND2 by phosphorylation [Matsuoka 2007, PMID 17525332]
Interacts with: CDH2 (IP) [PMID 9971746]; FYN (IP) [PMID 16713569]